MIR320A (microRNA 320a)
Signalling relations curated in SPIKE. Organism: Homo sapiens.

Downstream: MIR320A inhibits (-) POLR3D [Kim 2008, PMID 18852463]
Downstream: MIR320A inhibits (-) MCL1. Luciferase activity assay [Chen 2009, PMID 19070389]
Downstream: MIR320A inhibits (-) TFRC [Chen 2008, PMID 18523662]